RBM12B: innate immunity interactions
Curated in InnateDB. Organism: Homo sapiens.

- RBM12B interacts with CACNA1A (physical association). affinity chromatography technology, PMID 21078624; pull down, epithelial cell, embryonic kidney cell line, PMID 21078624